Automatic matches of the figure's words to Homo sapiens gene names (unchecked): TCFL5

Caption: Schematic representation of the de novo pathway for the synthesis of GDP-l-Fuc. The procedure for the quantitation of GDP-KDM is indicated at the right.
Paper: The GMD1 and GMD2 Genes of Arabidopsis Encode Isoforms  of GDP-D-Mannose 4,6-Dehydratase with Cell Type-Specific Expression  Patterns. Christopher P. Bonin, et al. Plant Physiol. 2003 Jun;132(2):883-892. PMC167028, F1
Pathway figure: Schematic representation of the de novo pathway for the synthesis of  GDP-l-Fuc
